sf1 (ZFIN:ZDB-GENE-030131-2492)
Organism: Danio rerio
Type: Gene Ontology causal activity model

Annotated activities:
- sf1 acts causally upstream of or within retina development in camera-type eye [PMID 15716491]